Text mining of the figure suggests these Homo sapiens genes: ZEB2, CDH1, PTEN, CDH2

Caption: MALAT1 and miR-200c regulate expression of each other through the sponging mechanism. Liang et al. have reported down-regulation of MALAT1 and up-regulation of miR-200c in patients with endometriosis (). MALAT1 increase expression of NF-κB which in turn binds with PGE-2 to enhance its expression (). PGE-2 activates BCL2/BAX through interaction with EP2/EP4 receptor and suppresses intrinsic apoptotic pathway (). PGE2 also activates cell proliferation through EP2/EP3 (). In addition, PGE-2 suppresses MMP2, CD36 and annexin A2 in macrophages, thus inhibits phagocytic activity of macrophages. These effects facilitate implantation and growth of endometrial tissue in the peritoneum (). PGE-2 influences angiogenic activity and cell cycle progression through increasing expression of VEGF and inhibiting PTEN, respectively (). MALAT1 can enhance MMP9 levels. MMP9 increases production of the truncated isoform of Steroid receptor coactivator-1. MALAT1 also increases transcription of ZEB1/ZEB2, therefore induces mesenchymal cell phenotype which is accompanied by enhancement of cell migration ().
Paper: Role of Non-coding RNAs in the Pathogenesis of Endometriosis. Soudeh Ghafouri-Fard, et al. Front Oncol. 2020;10:1370. PMC7417625, Figure 2
Pathway figure: MALAT1 and miR-200c regulate expression of each other through the sponging mechanism
